GPR61-MTNR1B complex
Homo sapiens, CORUM

GPR61, GPR62 and GPR135 do not bind [3H]-melatonin nor 2-[125I]iodomelatonin and do not respond to melatonin in several signaling assays. In contrast, the three receptors show extensive spontaneous ligand-independent activities on the cAMP, inositol phosphate and beta-arrestin pathways with distinct pathway-specific profiles. Spontaneous beta-arrestin recruitment internalizes all three GPRs in the endosomal compartment. Co-expression of the melatonin binding MT2 receptor with GPR61, GPR62 or GPR135 has several consequences such as (i) the formation of receptor heteromers, (ii) the inhibition of melatonin-induced beta-arrestin2 recruitment to MT2 and (iii) the decrease of elevated cAMP levels upon melatonin stimulation in cells expressing spontaneously active GPR61 and GPR62. Collectively, these data show that GPR61, GPR62 and GPR135 are unable to bind melatonin, but show a reciprocal regulatory interaction with MT2 receptors (PMID: 28827538).

Synonyms: GPR61-MT2 complex
Functions: G protein-coupled receptor signaling pathway; melatonin receptor activity; negative regulation of cAMP-mediated signaling; arrestin family protein binding
Cell line: HEK293T cells
Purification: bioluminescence resonance energy transfer; coimmunoprecipitation
Reference: PMID 28827538

Subunits (2):
- GPR61 (G protein-coupled receptor 61): G-protein coupled receptor 61
- MTNR1B (melatonin receptor 1B): Melatonin receptor type 1B
